Neuromedin S
KEGG compound C16107

Properties:
- Sequence: Ile Leu Gln Arg Gly Ser Gly Thr Ala Ala Val Asp Phe Thr Lys Lys Asp His Thr Ala Thr Trp Gly Arg Pro Phe Phe Leu Phe Arg Pro Arg Asn-NH2
- Type: Peptide
- Organism: Homo sapiens

Classification:
- Bioactive peptides > Neuropeptides > Feeding-related peptide

Cross-references:
- PubChem: 47205417
